RHEA:58424: (E)-hex-2-en-1-ol + NADP(+) = (E)-hex-2-enal + NADPH + H(+)

Left side:
- (E)-hex-2-en-1-ol: CHEBI:141205; formula C6H12O, charge 0; SMILES CCC/C=C/CO
- NADP(+) [NADP(3−)]: CHEBI:58349; formula C21H25N7O17P3, charge -3; SMILES NC(=O)c1ccc[n+]([C@@H]2O[C@H](COP(=O)([O-])OP(=O)([O-])OC[C@H]3O[C@@H](n4cnc5c(N)ncnc54)[C@H](OP(=O)([O-])[O-])[C@@H]3O)[C@@H](O)[C@H]2O)c1
Right side:
- (E)-hex-2-enal [(2E)-hexenal]: CHEBI:28913; formula C6H10O, charge 0; SMILES CCC/C=C/C=O
- NADPH [NADPH(4−)]: CHEBI:57783; formula C21H26N7O17P3, charge -4; SMILES NC(=O)C1=CN([C@@H]2O[C@H](COP(=O)([O-])OP(=O)([O-])OC[C@H]3O[C@@H](n4cnc5c(N)ncnc54)[C@H](OP(=O)([O-])[O-])[C@@H]3O)[C@@H](O)[C@H]2O)C=CC1
- H(+) [hydron]: CHEBI:15378; formula H, charge 1; SMILES [H+]
Reaction SMILES (left to right): CCC/C=C/CO.NC(=O)C1=CC=C[N+]([C@@H]2O[C@H](COP(=O)([O-])OP(=O)([O-])OC[C@H]3O[C@@H](N4C=NC5=C4N=CN=C5N)[C@H](OP(=O)([O-])[O-])[C@@H]3O)[C@@H](O)[C@H]2O)=C1>>CCC/C=C/C=O.NC(=O)C1=CN([C@@H]2O[C@H](COP(=O)([O-])OP(=O)([O-])OC[C@H]3O[C@@H](N4C=NC5=C4N=CN=C5N)[C@H](OP(=O)([O-])[O-])[C@@H]3O)[C@@H](O)[C@H]2O)C=CC1.[H+]
Status: approved, chemically balanced.
Gene Ontology function: GO:0008106 alcohol dehydrogenase (NADP+) activity
Specific form of: a medium-chain primary fatty alcohol + NADP(+) = a medium-chain fatty aldehyde + NADPH + H(+) (RHEA:58364)

Enzymes curated in Swiss-Prot (14 proteins, 8 organisms):
- Arabidopsis thaliana (Mouse-ear cress): AKR4C9, NADPH-dependent aldo-keto reductase, chloroplastic (Q0PGJ6; physiological direction right-to-left; experimental; PMID:21169366); ChlADR1, NADPH-dependent aldehyde reductase 1, chloroplastic (Q9FZ42; physiological direction right-to-left; experimental; PMID:21169366); SDR1, (+)-neomenthol dehydrogenase (Q9M2E2; physiological direction right-to-left; experimental; PMID:21169366); ChlADR2, NADPH-dependent aldehyde reductase 2, chloroplastic (Q9SQR2; physiological direction right-to-left; experimental; PMID:21169366); SDR2b, Short-chain dehydrogenase/reductase 2b (Q9ZUH5; physiological direction right-to-left; experimental; PMID:21169366)
- Homo sapiens (Human): AKR1B15, Aldo-keto reductase family 1 member B15 (C9JRZ8; experimental; PMID:26222439); AKR1B10, Aldo-keto reductase family 1 member B10 (O60218; physiological direction right-to-left; experimental; PMID:19563777, PMID:36966166); AKR1B1, Aldo-keto reductase family 1 member B1 (P15121; experimental; PMID:21329684)
- Bos taurus (Bovine): AKR1B1, Aldo-keto reductase family 1 member B1 (P16116; by similarity)
- Drosophila melanogaster (Fruit fly): Ar1, Aldo-keto reductase 1B (M9PF61; by similarity)
- Mus musculus (Mouse): Akr1b1, Aldo-keto reductase family 1 member B1 (P45376; by similarity)
- Oryctolagus cuniculus (Rabbit): AKR1B1, Aldo-keto reductase family 1 member B1 (P15122; by similarity)
- Rattus norvegicus (Rat): Akr1b1, Aldo-keto reductase family 1 member B1 (P07943; by similarity)
- Sus scrofa (Pig): AKR1B1, Aldo-keto reductase family 1 member B1 (P80276; by similarity)

Literature: PMID:19563777, PMID:21169366
